Pathway figure: Correlation analysis between malignant epithelium and matched stroma
Paper: A pilot study exploring the molecular architecture of the tumor microenvironment in human prostate cancer using laser capture microdissection and reverse phase protein microarray. Elisa Pin, et al. Mol Oncol. 2016 Dec;10(10):1585-1594. PMC5423125, Figure 4

Caption: Correlation analysis between malignant epithelium and matched stroma. Only correlations with a coefficient ≥0.75 are shown in the pathway map.
